A compound

Properties:
Formula: C21H24N2O2
Exact mass: 336.1838
Mol weight: 336.43

Classification:
Phytochemical compounds > Alkaloids > Alkaloids derived from tryptophan and anthranilic acid > Indole alkaloids

This compound is Apovincamine.
KEGG compound C09035

Cross-references:
CAS: 4880-92-6
PubChem: 11227
ChEBI: 2787
KNApSAcK: C00001688
J-GLOBAL: J8.835H
